MNXR171878: reaction in the MetaNetX namespace

Reaction: 2 7-demethylsiderin (MNXM503762) + O2 (MNXM735438) + NADPH (MNXM738702) = NADP(+) (MNXM5) + orlandin (MNXM65815) + 2 H2O (WATER)
Mass and charge balanced.
Compounds:
- 7-demethylsiderin (MNXM503762; chebi:145991), C11H10O4, charge 0, SMILES COC1=CC(=O)OC2=C1C(C)=CC(O)=C2
- O2 (MNXM735438; chebi:15379), O2, charge 0, SMILES O=O
- NADPH (MNXM738702; chebi:57783), C21H26N7O17P3, charge -4, SMILES NC(=O)C1=CN([C@@H]2O[C@H](COP(=O)([O-])OP(=O)([O-])OC[C@H]3O[C@@H](N4C=NC5=C4N=CN=C5N)[C@H](OP(=O)([O-])[O-])[C@@H]3O)[C@@H](O)[C@H]2O)C=CC1
- NADP(+) (MNXM5; chebi:58349), C21H25N7O17P3, charge -3, SMILES NC(=O)C1=CC=C[N+]([C@@H]2O[C@H](COP(=O)([O-])OP(=O)([O-])OC[C@H]3O[C@@H](N4C=NC5=C4N=CN=C5N)[C@H](OP(=O)([O-])[O-])[C@@H]3O)[C@@H](O)[C@H]2O)=C1
- orlandin (MNXM65815; chebi:145992), C22H17O8, charge -1, SMILES COC1=CC(=O)OC2=C1C(C)=CC([O-])=C2C1=C(O)C=C(C)C2=C1OC(=O)C=C2OC
- H2O (WATER; mnx:WATER), H2O, charge 0, SMILES [H]O[H]

The same reaction in each source database:
- Rhea 62800: 2 7-demethylsiderin + NADPH + O2 = orlandin + NADP(+) + 2 H2O
